Drug group: Lirafugratinib
KEGG drug group DG03245

Class
  Antineoplastic
  DG01918  Tyrosine kinase inhibitor
  DG01917  Receptor tyrosine kinase inhibitor
  DG03208  FGFR inhibitor

Members
  D12455  Lirafugratinib (USAN)
  D12456  Lirafugratinib hydrochloride (USAN)
